# SIRPB2
Organism: Homo sapiens
Protein name: Signal-regulatory protein beta-2

Receptors in cell-cell communication lists:
1. CD47 (Leukocyte surface antigen CD47): listed by ConnectomeDB2025, LIANA consensus, NicheNet v2, connectomeDB2020; secreted ligand; PMID 15383453